Pathway: siroheme biosynthesis
Organism: Buchnera aphidicola subsp. Acyrthosiphon pisum (strain APS) (Acyrthosiphon pisum symbiotic bacterium)

Class: Porphyrin-containing compound metabolism

Sub-pathway: precorrin-2 from uroporphyrinogen III
Step 1 of 1: Siroheme synthase, gene cysG (BU425), UniProt P57500, EC 2.1.1.107, 1.3.1.76, 4.99.1.4
  uroporphyrinogen III + 2 S-adenosyl-L-methionine = precorrin-2 + 2 S-adenosyl-L-homocysteine + H(+) [RHEA:32459]
  precorrin-2 + NAD(+) = sirohydrochlorin + NADH + 2 H(+) [RHEA:15613]
  siroheme + 2 H(+) = sirohydrochlorin + Fe(2+) [RHEA:24360]
  Function: Multifunctional enzyme that catalyzes the SAM-dependent methylations of uroporphyrinogen III at position C-2 and C-7 to form precorrin-2 via precorrin-1. Then it catalyzes the NAD-dependent ring dehydrogenation of precorrin-2 to yield sirohydrochlorin. Finally, it catalyzes the ferrochelation of sirohydrochlorin to yield siroheme.
  Evidence for the pathway: by sequence model

Sub-pathway: sirohydrochlorin from precorrin-2
Step 1 of 1: Siroheme synthase, gene cysG (BU425), UniProt P57500, EC 2.1.1.107, 1.3.1.76, 4.99.1.4
  uroporphyrinogen III + 2 S-adenosyl-L-methionine = precorrin-2 + 2 S-adenosyl-L-homocysteine + H(+) [RHEA:32459]
  precorrin-2 + NAD(+) = sirohydrochlorin + NADH + 2 H(+) [RHEA:15613]
  siroheme + 2 H(+) = sirohydrochlorin + Fe(2+) [RHEA:24360]
  Evidence for the pathway: by sequence model

Sub-pathway: siroheme from sirohydrochlorin
Step 1 of 1: Siroheme synthase, gene cysG (BU425), UniProt P57500, EC 2.1.1.107, 1.3.1.76, 4.99.1.4
  uroporphyrinogen III + 2 S-adenosyl-L-methionine = precorrin-2 + 2 S-adenosyl-L-homocysteine + H(+) [RHEA:32459]
  precorrin-2 + NAD(+) = sirohydrochlorin + NADH + 2 H(+) [RHEA:15613]
  siroheme + 2 H(+) = sirohydrochlorin + Fe(2+) [RHEA:24360]
  Evidence for the pathway: by sequence model
